poly-hydroxy fatty acids biosynthesis

Organisms with evidence: Arabidopsis thaliana col
Source: MetaCyc

Steps:
1. vernolate + H2O => (9Z)-12,13-dihydroxyoctadeca-9-enoate (EC 3.3.2.10; RXN-12134)
   enzyme: epoxide hydrolase, gene not recorded
2. (9Z)-12,13-dihydroxyoctadeca-9-enoate + oxygen + NADPH + H+ => (9Z)-12,13,17-trihydroxyoctadeca-9-enoate + NADP+ + H2O (EC 1.14.13.-; RXN-12135)
   no enzyme is linked to this step in the database
3. a [glycerolipid]-linoleate + 2 ferrocytochrome b5 + oxygen + 2 H+ => a [glycerolipid]-vernolate + 2 ferricytochrome b5 + H2O (EC 1.14.18.-; RXN-9703)
   enzyme: linoleate 12-epoxygenase, gene not recorded
   enzyme: linoleate 12-epoxygenase [Crepis palaestina], encoded by Cpal2
4. vernolate + a reduced [NADPH-hemoprotein reductase] + oxygen => 9,10-12,13-diepoxyoctadecanoate + an oxidized [NADPH-hemoprotein reductase] + H2O (EC 1.14.14.M33; RXN-12136)
   enzyme: vernolate expoxidase [Arabidopsis thaliana], encoded by CYP77A4 (At5g04660)
5. α-linolenate + oxygen + a reduced [NADPH-hemoprotein reductase] => (9Z,15Z)-12,13-epoxy-octadeca-9,15-dienoate + an oxidized [NADPH-hemoprotein reductase] + H2O (EC 1.14.14.M33; RXN-12138)
   enzyme: linolenate epoxidase [Arabidopsis thaliana], encoded by CYP77A4 (At5g04660)
6. (9Z,15Z)-12,13-epoxy-octadeca-9,15-dienoate + H2O => (9Z,15Z)-12,13-dihydroxyoctadeca-9,15-dienoate (EC 3.3.2.10; RXN-12142)
   enzyme: epoxide hydrolase, gene not recorded
7. α-linolenate + oxygen + a reduced [NADPH-hemoprotein reductase] => (12Z,15Z)-9,10-epoxyoctadeca-12,15-dienoate + an oxidized [NADPH-hemoprotein reductase] + H2O (EC 1.14.14.M33; RXN-12137)
   enzyme: linolenate epoxidase [Arabidopsis thaliana], encoded by CYP77A4 (At5g04660)
8. (12Z,15Z)-9,10-epoxyoctadeca-12,15-dienoate + H2O => (12Z,15Z)-9,10-dihydroxyoctadeca-12,15-dienoate (EC 3.3.2.10; RXN-12141)
   enzyme: epoxide hydrolase, gene not recorded
9. α-linolenate + a reduced [NADPH-hemoprotein reductase] + oxygen => (9Z,12Z)-15,16-epoxyoctadeca-9,12-dienoate + an oxidized [NADPH-hemoprotein reductase] + H2O (EC 1.14.14.M33; RXN-12139)
   enzyme: linolenate epoxidase [Arabidopsis thaliana], encoded by CYP77A4 (At5g04660)
10. (9Z,12Z)-15,16-epoxyoctadeca-9,12-dienoate + H2O => (9Z,12Z)-15,16-dihydroxyoctadeca-9,12-dienoate (EC 3.3.2.10; RXN-12140)
   enzyme: epoxide hydrolase, gene not recorded
11. oleate + a reduced [NADPH-hemoprotein reductase] + oxygen => 9,10-epoxystearate + an oxidized [NADPH-hemoprotein reductase] + H2O (EC 1.14.14.M33; RXN-12143)
   enzyme: oleate epoxidase [Arabidopsis thaliana], encoded by CYP77A4 (At5g04660)

Genes (2): Cpal2, CYP77A4

Identifier: PWY-6710
Synonyms: free fatty acid epoxidation via a P450
Pathway class: Hydroxylated Fatty Acid Biosynthesis
Linked pathways: 9,10-epoxystearate -> cutin biosynthesis
Expected taxonomic range: Viridiplantae
References: PMID 19120447

Summary:
An Arabidopsis cytochrome P450, CYP77A4, was shown to catalyze expoxidation of free fatty acids, the first one of its kind characterized in plants [PMID 19120447]. The epoxides can be further metabolized by epoxide hydrolases and fatty acid hydroxylases to diols and poly-hydroxy fatty acids. Some of the derived metabolites are cutin monomers, i.e. 18-hydroxy-9,10-epoxystearate (see cutin biosynthesis), some others have antifungal properties possibly involved in plant defense, i.e. 12,13,17-trihydroxyoctadeca-9-enoate [Hou00].
